Cytochrome metabolism in Homo sapiens
Subsystem of Recon3D, a genome-scale metabolic model of Homo sapiens. It holds 15 reactions and 16 genes.

1. 4-Nitrophenol Sulfotransferase
   4-Nitrophenol + 3'-Phosphoadenylyl sulfate => 4-Nitrophenyl sulfate + H+ + Adenosine 3',5'-bisphosphate  (cytosol)
   Genes: SULT1A2 or SULT1A1 or SULT1A2 or SULT1A3 or SULT1A1 or SULT1A3 or SULT1A1 or SULT1A1 or SULT1A3 or SULT1A1

2. Fatty acid omega-hydroxylase
   Dodecanoate (n-C12:0) + H+ + Nicotinamide adenine dinucleotide phosphate - reduced + O2 => H2O + Nicotinamide adenine dinucleotide phosphate + Omega hydroxy dodecanoate (n-C12:0)  (cytosol)
   Genes: CYP4A11

3. Fatty acid omega-hydroxylase
   H+ + Nicotinamide adenine dinucleotide phosphate - reduced + O2 + Tetradecanoate (n-C14:0) => H2O + Nicotinamide adenine dinucleotide phosphate + Omega hydroxy tetradecanoate (n-C14:0)  (cytosol)
   Genes: CYP4A11

4. Cytochrome P450 2A6
   Coumarin; 2H-1-Benzopyran-2-one + H+ + Nicotinamide adenine dinucleotide phosphate - reduced + O2 => H2O + Umbelliferone; 7-Hydroxy-2H-1-Benzopyran-2-one + Nicotinamide adenine dinucleotide phosphate  (cytosol)
   Genes: CYP2A13 or CYP2A6

5. Cytochrome P450 2C18
   Antipyrene c + H+ + Nicotinamide adenine dinucleotide phosphate - reduced + 0.5 O2 => Dmantipyrine c + Methanol + Nicotinamide adenine dinucleotide phosphate  (cytosol)
   Genes: CYP2C18

6. Cytochrome P450 2C8
   H+ + Nicotinamide adenine dinucleotide phosphate - reduced + O2 + Paclitaxel => H2O + Hydroxylated taxol + Nicotinamide adenine dinucleotide phosphate  (cytosol)
   Genes: CYP2C8 or CYP2C8

7. Cytochrome P450 2D6
   Debrisoquine c + H+ + Nicotinamide adenine dinucleotide phosphate - reduced + O2 => 4hdebrisoquine c + H2O + Nicotinamide adenine dinucleotide phosphate  (cytosol)
   Genes: CYP2D6

8. Cytochrome P450 2E1
   4-Nitrophenol + H+ + Nicotinamide adenine dinucleotide phosphate - reduced + O2 => 2,4 dihydroxy nitrophenol + H2O + Nicotinamide adenine dinucleotide phosphate  (cytosol)
   Genes: CYP2E1

9. Cytochrome P450 3A4
   H+ + Nicotinamide adenine dinucleotide phosphate - reduced + Nifedipine c + O2 => H2O + Hnifedipine c + Nicotinamide adenine dinucleotide phosphate  (cytosol)
   Genes: CYP3A4

10. Cytochrome p450 4F12/4F2
   Ebastine c + H+ + Nicotinamide adenine dinucleotide phosphate - reduced + O2 => Hydroxylated ebastine + H2O + Nicotinamide adenine dinucleotide phosphate  (endoplasmic reticulum)
   Genes: CYP4F12

11. Fatty Acid Omega-Hydroxylase
   Hexadecanoate (n-C16:0) + Nicotinamide adenine dinucleotide phosphate - reduced + O2 => H2O + Nicotinamide adenine dinucleotide phosphate + Omega hydroxy hexadecanoate (n-C16:0)  (cytosol)
   Genes: CYP4A11

12. Cytochrome P450 2C19
   H+ + Nicotinamide adenine dinucleotide phosphate - reduced + O2 + Omeprazole c => 5homeprazole c + H2O + Nicotinamide adenine dinucleotide phosphate  (cytosol)
   Genes: CYP2C19

13. Cytochrome P450 2C9
   H+ + Nicotinamide adenine dinucleotide phosphate - reduced + O2 + Tolbutamide c => 4mtolbutamide c + H2O + Nicotinamide adenine dinucleotide phosphate  (cytosol)
   Genes: CYP2C9

14. Cytochrome P450 2F1
   H+ + Nicotinamide adenine dinucleotide phosphate - reduced + Naphthalene + O2 => H2O + Nicotinamide adenine dinucleotide phosphate + Naphthalene epoxide  (cytosol)
   Genes: CYP2F1

15. Cytochrome P450 3A5
   Aflatoxin c + H+ + Nicotinamide adenine dinucleotide phosphate - reduced + O2 => 8,9 epxoy aflatoxin B1 + H2O + Nicotinamide adenine dinucleotide phosphate  (cytosol)
   Genes: CYP3A5

Genes: SULT1A2, SULT1A1, SULT1A3, CYP4A11, CYP2A13, CYP2A6, CYP2C18, CYP2C8, CYP2D6, CYP2E1, CYP3A4, CYP4F12, CYP2C19, CYP2C9, CYP2F1, CYP3A5